RHEA:62228: (E)-ascladiol + A = patulin + AH2

Left side:
- (E)-ascladiol: CHEBI:145112; formula C7H8O4, charge 0; SMILES O=C1C=C(CO)/C(=C\CO)O1
- A [hydrogen acceptor]: CHEBI:13193; formula R, charge 0; SMILES *
Right side:
- patulin: CHEBI:74926; formula C7H6O4, charge 0; SMILES O=C1C=C2C(=CCOC2O)O1
- AH2 [hydrogen donor]: CHEBI:17499; formula H2R, charge 0; SMILES [H]*[H]
Reaction SMILES (left to right): O=C1C=C(CO)/C(=C\CO)O1.*>>O=C1C=C2C(=CCOC2O)O1.[H]*[H]
Status: approved, chemically balanced.

Enzymes curated in Swiss-Prot (2 proteins, 2 organisms):
- Penicillium expansum (Blue mold rot fungus): patE, Patulin synthase (A0A075TRK9; physiological direction left-to-right; experimental; PMID:30680886)
- Aspergillus clavatus (strain ATCC 1007 / CBS 513.65 / DSM 816 / NCTC 3887 / NRRL 1 / QM 1276 / 107): patE, Patulin synthase (A1CFL2; physiological direction left-to-right; by similarity)

Literature: PMID:30680886
